A KEGG ortholog group

[Functional classification]
* KEGG Orthology (KO) > Not Included in Pathway or Brite > Unclassified: metabolism > Enzymes with EC numbers

Name of this ortholog: tubulin metallocarboxypeptidase 2
KEGG ortholog K27677
Symbol: MATCAP2, TMCP2
EC: 3.4.17.-

[Genes in model organisms]
* Homo sapiens (human): MATCAP2
* Mus musculus (house mouse): Matcap2
* Rattus norvegicus (rat): Matcap2
* Danio rerio (zebrafish): matcap2

[References]
* Nicot S et al. A family of carboxypeptidases catalyzing alpha- and beta-tubulin tail processing and deglutamylation. Sci Adv 9:eadi7838 (2023) PMID:37703372
